Reaction: all-trans-Dehydroretinal <=> Porphyropsin
KEGG reaction R05044

## Equation
all-trans-Dehydroretinal <=> Porphyropsin

## Compounds
* all-trans-Dehydroretinal (C05918, C20H26O)
* Porphyropsin (C05920, C20H26R)

## Comment
* incomplete reaction
